Pathway: LPS lipid A biosynthesis
Organism: Anaplasma marginale (strain Florida)

Class: Bacterial outer membrane biogenesis

Member: Bifunctional protein GlmU, gene glmU (AMF_038), UniProt B9KHH2, EC 2.7.7.23, 2.3.1.157
  alpha-D-glucosamine 1-phosphate + acetyl-CoA = N-acetyl-alpha-D-glucosamine 1-phosphate + CoA + H(+) [RHEA:13725]
  N-acetyl-alpha-D-glucosamine 1-phosphate + UTP + H(+) = UDP-N-acetyl-alpha-D-glucosamine + diphosphate [RHEA:13509]
  Cofactors: Mg(2+)
  Location: Cytoplasm
  Function: Catalyzes the last two sequential reactions in the de novo biosynthetic pathway for UDP-N-acetylglucosamine (UDP-GlcNAc). The C-terminal domain catalyzes the transfer of acetyl group from acetyl coenzyme A to glucosamine-1-phosphate (GlcN-1-P) to produce N-acetylglucosamine-1-phosphate (GlcNAc-1-P), which is converted into UDP-GlcNAc by the transfer of uridine 5-monophosphate (from uridine 5-triphosphate), a reaction catalyzed by the N-terminal domain.
  Evidence for the pathway: by sequence model
